KRAS (v-Ki-ras2 Kirsten rat sarcoma viral oncogene homolog)
Signalling relations curated in SPIKE. Organism: Homo sapiens.

- Member of: Ras GTPases (family)
- Upstream: MIR181C inhibits (-) KRAS. Luciferase activity assay [Hashimoto 2010, PMID 20080834]
- Upstream: MIR143 inhibits (-) KRAS. Luciferase activity assay [Chen 2009, PMID 19137007]
- Downstream: KRAS activates (+) RAF1 by physical interaction [Sakatsume 1998, PMID 9446616]
- Downstream: KRAS activates (+) PI3K by physical interaction, acting on PI3K - p85. zebrafish [Castellano 2010, PMID 20563706] [Liu 2008, PMID 18682746]
- Interacts with: HSPD1 (IP) [PMID 16189514]; RASSF2 (Y2H) [PMID 12732644, 17145710]; RAF1 [PMID 9516156]; RAP1GDS1 (IP) [PMID 16189514]; RASSF5 (IP) [PMID 11857081, 16713569]; PIK3CG (IP) [PMID 16189514]; HNRNPC (IP) [PMID 16189514]